MNXR203280: reaction in the MetaNetX namespace

Reaction: S-adenosyl-L-homocysteine (MNXM1102167) + N,N-dimethylmescaline (MNXM1411841) + H(+) (MNXM1) = S-adenosyl-L-methionine (MNXM1363767) + N-methylmescaline (MNXM63876)
Mass and charge balanced.

The same reaction in each source database:
- Rhea 81039: N-methylmescaline + S-adenosyl-L-methionine = N,N-dimethylmescaline + S-adenosyl-L-homocysteine + H(+)
